Subunit: RRN3
Organism: Homo sapiens

Complexes listed under this subunit:
- NMI-RRN3 complex: NMI, RRN3 [CORUM, Compleat; PMID 15558034]